Cadmium Chloride (part 9 of 32)
Mus musculus, Comparative Toxicogenomics Database, MeSH D019256

- [Methylnitronitrosoguanidine co-treated with Cadmium Chloride] results in increased expression of EPS8 mRNA (PMID 19840844)
- [Cadmium Chloride results in increased abundance of Cadmium] which results in decreased expression of EPS8L2 mRNA (PMID 37236586)
- [Cadmium Chloride results in increased abundance of Cadmium] which results in increased expression of EPSTI1 mRNA (PMID 37325564)
- [Cadmium Chloride results in increased abundance of Cadmium] which results in increased expression of ERBB2 mRNA (PMID 37236586)
- [Cadmium Chloride results in increased abundance of Cadmium] which results in decreased expression of ERBIN mRNA (PMID 37236586)
- MT1 affects the reaction [Cadmium Chloride results in increased expression of ERCC1 mRNA] (PMID 11958953)
- MT2 affects the reaction [Cadmium Chloride results in increased expression of ERCC1 mRNA] (PMID 11958953)
- MT1 affects the reaction [Cadmium Chloride results in decreased expression of ERCC3 mRNA] (PMID 11958953)
- MT2 affects the reaction [Cadmium Chloride results in decreased expression of ERCC3 mRNA] (PMID 11958953)
- [Cadmium Chloride results in increased abundance of Cadmium] which results in increased expression of ERCC6L2 mRNA (PMID 37236586)
- [Cadmium Chloride results in increased abundance of Cadmium] which results in decreased expression of ERDR1X mRNA (PMID 28111341)
- [Cadmium Chloride results in increased abundance of Cadmium] which results in decreased expression of ERF mRNA (PMID 37325564)
- [Cadmium Chloride results in increased abundance of Cadmium] which results in increased expression of ERF mRNA (PMID 37236586)
- [Cadmium Chloride results in increased abundance of Cadmium] which results in increased expression of ERG28 mRNA (PMID 37325564)
- [Cadmium Chloride results in increased abundance of Cadmium] which results in decreased expression of ERGIC1 mRNA (PMID 37325564)
- [Cadmium Chloride results in increased abundance of Cadmium] which results in increased expression of ERGIC3 mRNA (PMID 37236586)
- [Cadmium Chloride results in increased abundance of Cadmium] which affects the expression of ERI2 mRNA (PMID 37236586)
- [Cadmium Chloride results in increased abundance of Cadmium] which results in increased expression of ERLEC1 mRNA (PMID 37325564)
- [Cadmium Chloride results in increased abundance of Cadmium] which results in increased expression of ERLIN1 mRNA (PMID 37236586)
- [Cadmium Chloride results in increased abundance of Cadmium] which results in increased expression of ERLN mRNA (PMID 37236586)
- [Cadmium Chloride results in increased abundance of Cadmium] which results in increased expression of ERMARD mRNA (PMID 37236586)
- [Cadmium Chloride results in increased abundance of Cadmium] which results in decreased expression of ERMARDL2 mRNA (PMID 37236586)
- [Cadmium Chloride results in increased abundance of Cadmium] which results in increased expression of ERMP1 mRNA (PMID 37236586)
- 4-phenylbutyric acid inhibits the reaction [Cadmium Chloride results in increased phosphorylation of ERN1 protein] (PMID 38242296)
- Acetylcysteine inhibits the reaction [[Cadmium Chloride results in increased abundance of Cadmium] which results in increased phosphorylation of ERN1 protein] (PMID 29373603)
- [Cadmium Chloride results in increased abundance of Cadmium] which results in increased expression of ERN1 protein (PMID 37261864)
- [Cadmium Chloride results in increased abundance of Cadmium] which results in increased phosphorylation of ERN1 protein (PMID 29373603)
- [Cadmium Chloride results in increased abundance of Cadmium] which results in decreased expression of ERO1B mRNA (PMID 37236586)
- [Cadmium Chloride results in increased abundance of Cadmium] which results in increased expression of ERRFI1 mRNA (PMID 37325564)
- [Cadmium Chloride results in increased abundance of Cadmium] which results in decreased expression of ESCO1 mRNA (PMID 37236586)
- [Cadmium Chloride results in increased abundance of Cadmium] which results in decreased expression of ESF1 mRNA (PMID 37236586)
- [Cadmium Chloride results in increased abundance of Cadmium] which results in increased expression of ESF1 mRNA (PMID 37325564)
- [Cadmium Chloride results in increased abundance of Cadmium] which affects the expression of ESR1 mRNA (PMID 37236586)
- [Cadmium Chloride results in increased abundance of Cadmium] which results in increased expression of ESS2 mRNA (PMID 37236586)
- [Cadmium Chloride results in increased abundance of Cadmium] which results in decreased expression of ETAA1OS mRNA (PMID 37236586)
- [Cadmium Chloride results in increased abundance of Cadmium] which results in increased oxidation of ETFA protein (PMID 30529385)
- [Cadmium Chloride results in increased abundance of Cadmium] which results in increased expression of ETFB mRNA (PMID 37236586)
- [Cadmium Chloride results in increased abundance of Cadmium] which results in decreased expression of ETFRF1 mRNA (PMID 37236586)
- [Cadmium Chloride results in increased abundance of Cadmium] which results in increased expression of ETNK2 mRNA (PMID 37236586)
- [Cadmium Chloride results in increased abundance of Cadmium] which results in decreased expression of ETNPPL mRNA (PMID 28111341, 37236586)
- [Cadmium Chloride results in increased abundance of Cadmium] which results in increased expression of EVA1A mRNA (PMID 37236586)
- [Cadmium Chloride results in increased abundance of Cadmium] which results in increased expression of EVI2 mRNA (PMID 37236586)
- [Cadmium Chloride results in increased abundance of Cadmium] which results in increased expression of EVI2A mRNA (PMID 37236586)
- [Cadmium Chloride results in increased abundance of Cadmium] which results in increased expression of EVI2B mRNA (PMID 37236586)
- [Cadmium Chloride results in increased abundance of Cadmium] which affects the expression of EWSR1 mRNA (PMID 28111341)
- [Cadmium Chloride results in increased abundance of Cadmium] which results in increased expression of EXOC2 mRNA (PMID 37236586)
- [Cadmium Chloride results in increased abundance of Cadmium] which results in increased expression of EXOC3 mRNA (PMID 37236586)
- [Cadmium Chloride results in increased abundance of Cadmium] which results in increased expression of EXOC3L mRNA (PMID 37236586)
- [Cadmium Chloride results in increased abundance of Cadmium] which results in decreased expression of EXOC5 mRNA (PMID 37236586)
- [Cadmium Chloride results in increased abundance of Cadmium] which results in increased expression of EXOC5 mRNA (PMID 37325564)
- [Cadmium Chloride results in increased abundance of Cadmium] which results in increased expression of EXOC7 mRNA (PMID 37236586)
- [Cadmium Chloride results in increased abundance of Cadmium] which results in increased expression of EXOSC6 mRNA (PMID 37236586)
- [Cadmium Chloride results in increased abundance of Cadmium] which results in decreased expression of EXPH5 mRNA (PMID 37236586)
- [Cadmium Chloride results in increased abundance of Cadmium] which results in decreased expression of EXTL1 mRNA (PMID 37236586)
- [Cadmium Chloride results in increased abundance of Cadmium] which results in decreased expression of EYA3 mRNA (PMID 37325564)
- [Cadmium Chloride results in increased abundance of Cadmium] which results in increased expression of F10 mRNA (PMID 37236586)
- [Cadmium Chloride results in increased abundance of Cadmium] which results in decreased expression of F11 mRNA (PMID 37325564)
- [Cadmium Chloride results in increased abundance of Cadmium] which results in increased expression of F11 mRNA (PMID 37236586)
- [Cadmium Chloride results in increased abundance of Cadmium] which affects the expression of F2R mRNA (PMID 37236586)
- [Cadmium Chloride results in increased abundance of Cadmium] which results in increased expression of F2R mRNA (PMID 37236586)
- [Cadmium Chloride results in increased abundance of Cadmium] which affects the expression of F3 mRNA (PMID 37236586)
- [Cadmium Chloride results in increased abundance of Cadmium] which results in increased expression of F3 mRNA (PMID 37236586)
- [Cadmium Chloride results in increased abundance of Cadmium] which results in increased expression of F8 mRNA (PMID 37236586)
- [Cadmium Chloride results in increased abundance of Cadmium] which results in decreased expression of F9 mRNA (PMID 37236586)
- [Cadmium Chloride results in increased abundance of Cadmium] which results in increased expression of FAAH mRNA (PMID 37236586)
- [Cadmium Chloride results in increased abundance of Cadmium] which results in increased expression of FABP2 mRNA (PMID 37236586)
- [Cadmium Chloride results in increased abundance of Cadmium] which results in decreased expression of FABP4 mRNA (PMID 33259630)
- [Cadmium Chloride results in increased abundance of Cadmium] which results in increased expression of FABP4 mRNA (PMID 36200916)
- [Cadmium Chloride results in increased abundance of Cadmium] which results in increased expression of FABP7 mRNA (PMID 37236586)
- [Mercuric Chloride co-treated with sodium arsenite co-treated with Cadmium Chloride] results in increased expression of FADD protein (PMID 16421179)
- [Cadmium Chloride results in increased abundance of Cadmium] which results in increased expression of FADS1 mRNA (PMID 37236586, 38382403)
- [Cadmium Chloride results in increased abundance of Cadmium] which results in increased expression of FADS2 mRNA (PMID 37236586)
- [Cadmium Chloride results in increased abundance of Cadmium] which results in increased expression of FAHD2A mRNA (PMID 37236586)
- [Cadmium Chloride results in increased abundance of Cadmium] which results in decreased expression of FAM117B mRNA (PMID 37236586)
- [Cadmium Chloride results in increased abundance of Cadmium] which results in increased expression of FAM120C mRNA (PMID 37236586)
- [Cadmium Chloride results in increased abundance of Cadmium] which results in decreased expression of FAM131C mRNA (PMID 37236586)
- [Cadmium Chloride results in increased abundance of Cadmium] which results in decreased expression of FAM135A mRNA (PMID 37236586)
- [Cadmium Chloride results in increased abundance of Cadmium] which results in increased expression of FAM13A mRNA (PMID 37236586)
- [Cadmium Chloride results in increased abundance of Cadmium] which results in decreased expression of FAM161A mRNA (PMID 37236586)
- [Cadmium Chloride results in increased abundance of Cadmium] which results in increased expression of FAM167A mRNA (PMID 37236586)
- [Cadmium Chloride results in increased abundance of Cadmium] which results in increased expression of FAM167B mRNA (PMID 37236586)
- [Cadmium Chloride results in increased abundance of Cadmium] which results in decreased expression of FAM168A mRNA (PMID 28111341)
- [Cadmium Chloride results in increased abundance of Cadmium] which results in increased expression of FAM169B mRNA (PMID 37236586)
- [Cadmium Chloride results in increased abundance of Cadmium] which results in increased expression of FAM174B mRNA (PMID 37236586)
- [Cadmium Chloride results in increased abundance of Cadmium] which results in increased expression of FAM185A mRNA (PMID 37236586)
- [Cadmium Chloride results in increased abundance of Cadmium] which results in decreased expression of FAM193A mRNA (PMID 37236586)
- [Cadmium Chloride results in increased abundance of Cadmium] which results in decreased expression of FAM193B mRNA (PMID 37325564)
- [Cadmium Chloride results in increased abundance of Cadmium] which results in decreased expression of FAM20A mRNA (PMID 37236586)
- [Cadmium Chloride results in increased abundance of Cadmium] which results in increased expression of FAM20C mRNA (PMID 37236586)
- [Cadmium Chloride results in increased abundance of Cadmium] which results in increased expression of FAM219A mRNA (PMID 28111341)
- [Cadmium Chloride results in increased abundance of Cadmium] which results in decreased expression of FAM219B mRNA (PMID 28111341)
- [Cadmium Chloride results in increased abundance of Cadmium] which results in decreased expression of FAM221A mRNA (PMID 37325564)
- [Cadmium Chloride results in increased abundance of Cadmium] which results in increased expression of FAM228A mRNA (PMID 28111341)
- [Cadmium Chloride results in increased abundance of Cadmium] which results in increased expression of FAM3C mRNA (PMID 37236586)
- [Cadmium Chloride results in increased abundance of Cadmium] which results in decreased expression of FAM43A mRNA (PMID 37325564)
- [Cadmium Chloride results in increased abundance of Cadmium] which results in increased expression of FAM47E mRNA (PMID 37236586)
- [Cadmium Chloride results in increased abundance of Cadmium] which results in increased expression of FAM53C mRNA (PMID 37236586)
- [Cadmium Chloride results in increased abundance of Cadmium] which results in increased expression of FAM78A mRNA (PMID 37236586)
- [Cadmium Chloride results in increased abundance of Cadmium] which results in increased expression of FAM83A mRNA (PMID 37236586)
- [Cadmium Chloride results in increased abundance of Cadmium] which results in decreased expression of FAM89B mRNA (PMID 37236586)
- [Cadmium Chloride results in increased abundance of Cadmium] which results in increased expression of FAM98C mRNA (PMID 37236586)
- [Cadmium Chloride results in increased abundance of Cadmium] which results in decreased expression of FANCB mRNA (PMID 37236586)
- [Cadmium Chloride results in increased abundance of Cadmium] which results in decreased expression of FANCE mRNA (PMID 37236586)
- [Cadmium Chloride results in increased abundance of Cadmium] which results in increased expression of FANCG mRNA (PMID 37236586)
- [Cadmium Chloride results in increased abundance of Cadmium] which results in increased expression of FANCL mRNA (PMID 37236586)
- [Cadmium Chloride results in increased abundance of Cadmium] which results in decreased expression of FAP mRNA (PMID 37325564)
- [Cadmium Chloride results in increased abundance of Cadmium] which results in increased expression of FAR2 mRNA (PMID 37236586)
- [Cadmium Chloride results in increased abundance of Cadmium] which results in increased expression of FARP1 mRNA (PMID 37236586)
- [Cadmium Chloride results in increased abundance of Cadmium] which results in decreased expression of FARP2 mRNA (PMID 37236586)
- arjunolic acid inhibits the reaction [Cadmium Chloride results in increased expression of FAS protein] (PMID 21420465)
- [Mercuric Chloride co-treated with sodium arsenite co-treated with Cadmium Chloride] results in increased expression of FAS protein (PMID 16421179)
- Telmisartan inhibits the reaction [Cadmium Chloride results in increased expression of FASL protein] (PMID 21620867)
- [Cadmium Chloride co-treated with methylmercuric chloride] results in decreased expression of FASN mRNA (PMID 27814245)
- [Cadmium Chloride results in increased abundance of Cadmium] which results in increased expression of FASN mRNA (PMID 37236586)
- [MT1 gene mutant form results in increased susceptibility to Cadmium Chloride] which results in decreased expression of FASN mRNA (PMID 23921151)
- [MT2 gene mutant form results in increased susceptibility to Cadmium Chloride] which results in decreased expression of FASN mRNA (PMID 23921151)
- [Cadmium Chloride results in increased abundance of Cadmium] which results in decreased expression of FAU mRNA (PMID 37236586)
- [Methylnitronitrosoguanidine co-treated with Cadmium Chloride] results in increased expression of FAU mRNA (PMID 19840844)
- [Cadmium Chloride results in increased abundance of Cadmium] which results in decreased expression of FBLN1 mRNA (PMID 37325564)
- [Cadmium Chloride results in increased abundance of Cadmium] which results in decreased expression of FBLN5 mRNA (PMID 37236586)
- [Tetradecanoylphorbol Acetate co-treated with [Cadmium Chloride results in increased abundance of Cadmium]] affects the expression of FBLN7 mRNA (PMID 31904401)
- [Cadmium Chloride results in increased abundance of Cadmium] which results in decreased expression of FBRSL1 mRNA (PMID 37236586)
- [Cadmium Chloride results in increased abundance of Cadmium] which results in decreased expression of FBXL14 mRNA (PMID 37236586)
- [Cadmium Chloride results in increased abundance of Cadmium] which results in increased expression of FBXL16 mRNA (PMID 37236586)
- [Cadmium Chloride results in increased abundance of Cadmium] which results in increased expression of FBXL6 mRNA (PMID 37325564)
- [Cadmium Chloride results in increased abundance of Cadmium] which results in increased expression of FBXO28 mRNA (PMID 37236586)
- [Cadmium Chloride results in increased abundance of Cadmium] which results in increased expression of FBXO3 mRNA (PMID 28111341)
- [Cadmium Chloride results in increased abundance of Cadmium] which results in decreased expression of FBXO30 mRNA (PMID 28111341)
- [Cadmium Chloride results in increased abundance of Cadmium] which results in increased expression of FBXO30 mRNA (PMID 37236586)
- [Cadmium Chloride results in increased abundance of Cadmium] which results in decreased expression of FBXO32 mRNA (PMID 37325564)
- [Cadmium Chloride results in increased abundance of Cadmium] which results in decreased expression of FBXO34 mRNA (PMID 37236586)
- [Cadmium Chloride results in increased abundance of Cadmium] which results in increased expression of FBXO36 mRNA (PMID 37236586)
- [Cadmium Chloride results in increased abundance of Cadmium] which results in decreased expression of FBXO44 mRNA (PMID 37236586)
- [Cadmium Chloride results in increased abundance of Cadmium] which results in decreased expression of FBXO8 mRNA (PMID 37236586)
- [Cadmium Chloride results in increased abundance of Cadmium] which results in increased expression of FBXO9 mRNA (PMID 37236586)
- [Cadmium Chloride results in increased abundance of Cadmium] which results in decreased expression of FBXW11 mRNA (PMID 37236586)
- [Cadmium Chloride results in increased abundance of Cadmium] which results in increased expression of FBXW2 mRNA (PMID 28111341, 37236586)
- [Cadmium Chloride results in increased abundance of Cadmium] which results in decreased expression of FBXW4 mRNA (PMID 37236586)
- [Cadmium Chloride results in increased abundance of Cadmium] which results in increased expression of FBXW7 mRNA (PMID 37325564)
- [Cadmium Chloride results in increased abundance of Cadmium] which results in increased expression of FBXW8 mRNA (PMID 28111341)
- [Cadmium Chloride results in increased abundance of Cadmium] which results in increased expression of FCGR1 mRNA (PMID 37236586)
- [Cadmium Chloride results in increased abundance of Cadmium] which results in increased expression of FCGR3 mRNA (PMID 37325564)
- [Cadmium Chloride results in increased abundance of Cadmium] which results in increased expression of FCGRT mRNA (PMID 37236586, 37325564)
- [Cadmium Chloride results in increased abundance of Cadmium] which results in decreased expression of FCHO2 mRNA (PMID 37236586)
- [Cadmium Chloride results in increased abundance of Cadmium] which results in increased expression of FCHSD2 mRNA (PMID 37236586)
- [Cadmium Chloride results in increased abundance of Cadmium] which results in increased expression of FDFT1 mRNA (PMID 37236586)
- [Cadmium Chloride results in increased abundance of Cadmium] which results in increased expression of FDX1 mRNA (PMID 37236586)
- [Cadmium Chloride results in increased abundance of Cadmium] which results in increased expression of FECH mRNA (PMID 37325564)
- [Cadmium Chloride results in increased abundance of Cadmium] which results in increased expression of FEN1 mRNA (PMID 28111341)
- [Cadmium Chloride results in increased abundance of Cadmium] which results in increased expression of FERMT1 mRNA (PMID 37236586)
- [Cadmium Chloride results in increased abundance of Cadmium] which results in increased expression of FERMT3 mRNA (PMID 37236586)
- [Cadmium Chloride results in increased abundance of Cadmium] which affects the expression of FEZ2 mRNA (PMID 37236586)
- [Cadmium Chloride results in increased abundance of Cadmium] which results in increased expression of FEZ2 mRNA (PMID 37236586)
- [Cadmium Chloride results in increased abundance of Cadmium] which results in decreased expression of FGA mRNA (PMID 37236586)
- [Cadmium Chloride results in increased abundance of Cadmium] which results in increased expression of FGA mRNA (PMID 37325564)
- [Cadmium Chloride results in increased abundance of Cadmium] which results in decreased expression of FGB mRNA (PMID 37236586)
- [Cadmium Chloride results in increased abundance of Cadmium] which results in increased expression of FGB mRNA (PMID 37325564)
- [Cadmium Chloride results in increased abundance of Cadmium] which results in decreased expression of FGD3 mRNA (PMID 37325564)
- [Cadmium Chloride results in increased abundance of Cadmium] which results in increased expression of FGD4 mRNA (PMID 37236586)
- [Cadmium Chloride results in increased abundance of Cadmium] which results in decreased expression of FGF21 mRNA (PMID 37236586)
- [Cadmium Chloride results in increased abundance of Cadmium] results in increased expression of [FGFR protein co-treated with NCAM1 protein] (PMID 33387572)
- [Cadmium Chloride results in increased abundance of Cadmium] which results in decreased expression of FGFR1 mRNA (PMID 37236586)
- [Cadmium Chloride results in increased abundance of Cadmium] which results in decreased expression of FGG mRNA (PMID 37236586)
- [Cadmium Chloride results in increased abundance of Cadmium] which results in increased expression of FGR mRNA (PMID 37236586)
- [Cadmium Chloride results in increased abundance of Cadmium] which affects the expression of FH1 mRNA (PMID 37236586)
- [Cadmium Chloride results in increased abundance of Cadmium] which results in decreased expression of FHDC1 mRNA (PMID 37325564)
- [Cadmium Chloride results in increased abundance of Cadmium] which results in increased expression of FHDC1 mRNA (PMID 28111341)
- [Cadmium Chloride results in increased abundance of Cadmium] which affects the expression of FHIP1B mRNA (PMID 28111341)
- [Cadmium Chloride results in increased abundance of Cadmium] which results in increased expression of FHL1 mRNA (PMID 37236586)
- [Cadmium Chloride results in increased abundance of Cadmium] which results in increased expression of FHL3 mRNA (PMID 37236586)
- [Cadmium Chloride results in increased abundance of Cadmium] which results in increased expression of FHOD1 mRNA (PMID 37236586)
- [Cadmium Chloride results in increased abundance of Cadmium] which results in decreased expression of FILIP1L mRNA (PMID 28111341, 37236586)
- [Cadmium Chloride results in increased abundance of Cadmium] which results in decreased expression of FIP1L1 mRNA (PMID 37236586)
- [Cadmium Chloride results in increased abundance of Cadmium] which results in decreased expression of FIRRE mRNA (PMID 37325564)
- [Cadmium Chloride results in increased abundance of Cadmium] which results in increased expression of FIRRE mRNA (PMID 37236586)
- [Cadmium Chloride results in increased abundance of Cadmium] promotes the reaction [METTL14 protein binds to FIS1 mRNA] (PMID 36336035)
- [Cadmium Chloride results in increased abundance of Cadmium] which results in increased expression of FIS1 mRNA (PMID 36336035)
- [Cadmium Chloride results in increased abundance of Cadmium] which results in increased expression of FIS1 protein (PMID 36336035)
- [Cadmium Chloride results in increased abundance of Cadmium] which results in increased methylation of FIS1 mRNA (PMID 36336035)
- [[Cadmium Chloride results in increased abundance of Cadmium] which results in increased methylation of FIS1 mRNA] which results in increased abundance of 6-methyladenine (PMID 36336035)
- [Cadmium Chloride results in increased abundance of Cadmium] which results in increased expression of FITM1 mRNA (PMID 37236586)
- [Cadmium Chloride results in increased abundance of Cadmium] which affects the expression of FIZ1 mRNA (PMID 37236586)
- [Cadmium Chloride results in increased abundance of Cadmium] which results in increased expression of FKBP14 mRNA (PMID 37325564)
- [Cadmium Chloride results in increased abundance of Cadmium] which results in decreased expression of FKBP4 mRNA (PMID 37325564)
- [Cadmium Chloride results in increased abundance of Cadmium] which results in increased expression of FKBP4 mRNA (PMID 37236586)
- [Cadmium Chloride results in increased abundance of Cadmium] which results in increased expression of FKBP5 mRNA (PMID 37325564)
- [Cadmium Chloride results in increased abundance of Cadmium] which affects the expression of FKBP8 mRNA (PMID 28111341)
- [Cadmium Chloride results in increased abundance of Cadmium] which results in increased expression of FLAD1 mRNA (PMID 37236586)
- [Cadmium Chloride results in increased abundance of Cadmium] which results in increased expression of FLNB mRNA (PMID 37236586)
- [Cadmium Chloride results in increased abundance of Cadmium] which results in increased expression of FLOT1 mRNA (PMID 37236586)
- [Cadmium Chloride results in increased abundance of Cadmium] which results in increased expression of FLOT2 mRNA (PMID 37236586)
- [Cadmium Chloride results in increased abundance of Cadmium] which results in decreased expression of FLT3 mRNA (PMID 37325564)
- [Cadmium Chloride results in increased abundance of Cadmium] which results in decreased expression of FLVCR1 mRNA (PMID 37236586)
- [Cadmium Chloride results in increased abundance of Cadmium] which results in decreased expression of FMNL2 mRNA (PMID 37236586)
- [Cadmium Chloride results in increased abundance of Cadmium] which results in increased expression of FMO1 mRNA (PMID 37236586)
- [Cadmium Chloride results in increased abundance of Cadmium] which results in increased expression of FMO5 mRNA (PMID 28111341, 37236586)
- [Cadmium Chloride results in increased abundance of Cadmium] which results in decreased expression of FMR1 mRNA (PMID 37236586)
- [[Cadmium Chloride results in increased abundance of Cadmium] which co-treated with Dietary Fats] results in increased expression of FN1 protein (PMID 30912652)
- NFE2L2 inhibits the reaction [Cadmium Chloride results in increased expression of FN1 protein] (PMID 39938575)
- [Cadmium Chloride results in increased abundance of Cadmium] which results in decreased expression of FNBP4 mRNA (PMID 37236586)
- [Cadmium Chloride results in increased abundance of Cadmium] which results in increased expression of FND3C2 mRNA (PMID 37325564)
- [Cadmium Chloride results in increased abundance of Cadmium] which results in increased expression of FNDC10 mRNA (PMID 37236586)
- [Cadmium Chloride results in increased abundance of Cadmium] which affects the expression of FNDC3B mRNA (PMID 37236586)
- [Cadmium Chloride results in increased abundance of Cadmium] which results in increased expression of FNIP1 mRNA (PMID 37236586)
- [Cadmium Chloride results in increased abundance of Cadmium] which results in increased expression of FNIP2 mRNA (PMID 37236586)
- [Cadmium Chloride results in increased abundance of Cadmium] which affects the expression of FOCAD mRNA (PMID 37236586)
- [Cadmium Chloride results in increased abundance of Cadmium] which results in decreased expression of FOLR1 mRNA (PMID 37325564)
- 1,2-bis(2-aminophenoxy)ethane N,N,N',N'-tetraacetic acid acetoxymethyl ester inhibits the reaction [Cadmium Chloride results in increased expression of FOS mRNA] (PMID 11353138)
- 2-(2-amino-3-methoxyphenyl)-4H-1-benzopyran-4-one inhibits the reaction [Cadmium Chloride results in increased expression of FOS mRNA] (PMID 11353138)
- [Cadmium Chloride co-treated with TNFSF11] results in increased expression of FOS mRNA (PMID 21723911)
- [Cadmium Chloride results in increased abundance of Cadmium] which results in decreased expression of FOS mRNA (PMID 37236586)
- Dactinomycin inhibits the reaction [Cadmium Chloride results in increased expression of FOS mRNA] (PMID 11353138)
- Ro 31-8220 inhibits the reaction [Cadmium Chloride results in increased expression of FOS mRNA] (PMID 11353138)
- [Tetradecanoylphorbol Acetate co-treated with [Cadmium Chloride results in increased abundance of Cadmium]] affects the expression of FOS mRNA (PMID 31904401)
- [Cadmium Chloride results in increased abundance of Cadmium] which results in decreased expression of FOSB mRNA (PMID 37325564)
- [Tetradecanoylphorbol Acetate co-treated with [Cadmium Chloride results in increased abundance of Cadmium]] affects the expression of FOSB mRNA (PMID 31904401)
- [Cadmium Chloride co-treated with TNFSF11] results in increased expression of FOSL1 mRNA (PMID 21723911)
- [Cadmium Chloride results in increased abundance of Cadmium] which results in decreased expression of FOSL2 mRNA (PMID 37236586)
- [Cadmium Chloride results in increased abundance of Cadmium] which results in decreased expression of FOXA2 mRNA (PMID 37236586)
- [Cadmium Chloride results in increased abundance of Cadmium] which results in decreased expression of FOXN3 mRNA (PMID 37325564)
- [Cadmium Chloride results in increased abundance of Cadmium] which results in decreased expression of FOXO1 mRNA (PMID 33259630, 37236586)
- [Cadmium Chloride results in increased abundance of Cadmium] which results in decreased expression of FOXO4 mRNA (PMID 37236586)
